Pathway: phospholipid metabolism
Organism: Listeria innocua serovar 6a (strain ATCC BAA-680 / CLIP 11262)

Class: Lipid metabolism

Member: Phosphate acyltransferase, gene plsX (lin1923), UniProt Q92AJ9, EC 2.3.1.274
  a fatty acyl-[ACP] + phosphate = an acyl phosphate + holo-[ACP] [RHEA:42292]
  Location: Cytoplasm
  Evidence for the pathway: by sequence model
Member: Glycerol-3-phosphate acyltransferase, gene plsY (lin1323), UniProt Q92C68, EC 2.3.1.275
  an acyl phosphate + sn-glycerol 3-phosphate = a 1-acyl-sn-glycero-3-phosphate + phosphate [RHEA:34075]
  Location: Cell membrane; Multi-pass membrane protein
  Evidence for the pathway: by sequence model
